# 2.5.1.58 Protein farnesyltransferase
Organism: Homo sapiens
Source: scConnect, family

Members (2):
- FNTA, FNTB